mibp2 (ZFIN:ZDB-GENE-031113-14)
GO-CAM causal activity model. Organism: Danio rerio.

Annotated activities:
- mibp2 acts causally upstream of or within cell-substrate junction assembly [mutant phenotype: PMID 20566368]
- mibp2 acts causally upstream of or within basement membrane assembly [mutant phenotype: PMID 20566368]
- mibp2 acts causally upstream of or within muscle organ development [mutant phenotype: PMID 20566368]